Organisms with evidence: Papaver somniferum
Source: MetaCyc

Reactions in order:
1. (S)-coclaurine + a reduced [NADPH-hemoprotein reductase] + oxygen => (S)-6-O-methylnorlaudanosoline + an oxidized [NADPH-hemoprotein reductase] + H2O (EC 1.14.14.-)
   no enzyme is linked to this step in the database
2. S-adenosyl-L-methionine + (S)-6-O-methylnorlaudanosoline => S-adenosyl-L-homocysteine + (S)-norreticuline + H+ (EC 2.1.1.121)
   enzyme: 6-O-methylnorlaudanosoline 4'-O-methyltransferase [Papaver somniferum], encoded by 4'OMT (Q7XB11)
3. S-adenosyl-L-methionine + (S)-norreticuline => (S)-norlaudanine + S-adenosyl-L-homocysteine + H+ (EC 2.1.1.-)
   enzyme: norreticuline 7-O-methyltransferase [Papaver somniferum], encoded by N7OMT (C7SDN9)
4. S-adenosyl-L-methionine + (S)-norlaudanine => (S)-tetrahydropapaverine + S-adenosyl-L-homocysteine + H+ (EC 2.1.1.-)
   no enzyme is linked to this step in the database
5. S-adenosyl-L-methionine + (S)-reticuline => H+ + (S)-laudanine + S-adenosyl-L-homocysteine (EC 2.1.1.291)
   enzyme: (S)-reticuline 7-O-methyltransferase, gene not recorded (protein (R,S)-reticuline 7-O-methyltransferase)
   enzyme: (S)-reticuline 7-O-methyltransferase [Papaver somniferum], encoded by 7OMT
6. S-adenosyl-L-methionine + (S)-laudanine => (S)-laudanosine + S-adenosyl-L-homocysteine + H+ (EC 2.1.1.-)
   enzyme: laudanine nethyltransferase, gene not recorded
7. (S)-laudanosine => (S)-tetrahydropapaverine
   no enzyme is linked to this step in the database
8. (S)-tetrahydropapaverine + an oxidized unknown electron carrier => dihydropapaverine + a reduced unknown electron carrier + H+
   enzyme: tetrahydropapaverine oxidase [Papaver somniferum], encoded by DBOX (R4NDV8)
   follows step 4
9. dihydropapaverine + an oxidized unknown electron carrier => papaverine + a reduced unknown electron carrier
   enzyme: tetrahydropapaverine oxidase [Papaver somniferum], encoded by DBOX (R4NDV8)

Genes (4): 4'OMT, N7OMT, 7OMT, DBOX

Pathway name: papaverine biosynthesis

Identifier: PWY-7363
Pathway class: Isoquinoline and Benzylisoquinoline Alkaloid Biosynthesis
Expected taxonomic range: Viridiplantae
